fatostatin
Danio rerio, Comparative Toxicogenomics Database, MeSH C545733

Interactions in context:
- fatostatin inhibits the reaction [[Copper Sulfate results in increased abundance of Copper] which results in increased expression of ACACA mRNA] (PMID 30336314)
- fatostatin inhibits the reaction [[Copper Sulfate results in increased abundance of Copper] which results in increased expression of DGAT1A mRNA] (PMID 30336314)
- fatostatin inhibits the reaction [[Copper Sulfate results in increased abundance of Copper] which results in increased activity of FASN protein] (PMID 30336314)
- fatostatin inhibits the reaction [[Copper Sulfate results in increased abundance of Copper] which results in increased expression of FASN mRNA] (PMID 30336314)
- fatostatin inhibits the reaction [[Copper Sulfate results in increased abundance of Copper] which results in increased expression of G6PD mRNA] (PMID 30336314)
- fatostatin inhibits the reaction [[Copper Sulfate results in increased abundance of Copper] which results in increased activity of IDH protein] (PMID 30336314)
- fatostatin inhibits the reaction [[Copper Sulfate results in increased abundance of Copper] which results in increased expression of MOGAT2 mRNA] (PMID 30336314)
- fatostatin inhibits the reaction [[Copper Sulfate results in increased abundance of Copper] which results in increased expression of SREBF1 mRNA] (PMID 30336314)

Effects on cell and tissue processes:
- fatostatin inhibits the reaction [[Copper Sulfate results in increased abundance of Copper] which results in increased malic enzyme activity], in Hepatocytes, Cells, Cultured (PMID 30336314)
- fatostatin inhibits the reaction [[Copper Sulfate results in increased abundance of Copper] which results in increased triglyceride biosynthetic process], in Hepatocytes, Cells, Cultured (PMID 30336314)
